LINC01922 (Homo sapiens): relations recorded in Comparative Toxicogenomics Database

LINC01922 is affected by formaldehyde [PMID 27905399].